Text mining of the figure suggests these Homo sapiens genes: TSC2, TSC1, TBC1D7, PDK1, RHEB, PTEN, NPRL3, NPRL2, DEPDC5, MLST8, EIF4E

Caption: The mechanistic target of rapamycin (mTOR) signalling pathway. Pathogenic germline or somatic variants are identified in the coloured components. Specifically, PTEN and S6 are associated with hemimegalencephaly (HME) only, while the rest are associated with both focal cortical dysplasia (FCD) and HME.
Paper: Cortical Dysplasia and the mTOR Pathway: How the Study of Human Brain Tissue Has Led to Insights into Epileptogenesis. Wei Shern Lee, et al. Int J Mol Sci. 2022 Feb;23(3):1344. PMC8835853, F1
Pathway figure: Cortical Dysplasia and the mTOR Pathway: How the Study of Human Brain Tissue Has Led to Insights into Epileptogenesis
